MNXR194686: reaction in the MetaNetX namespace

Reaction: AH2 + cannabichromenate = A + cannabinerolate
Not balanced or not checked.

The same reaction in each source database:
- Rhea 66904: cannabinerolate + A = cannabichromenate + AH2
